One subsystem of iLB1027_lipid, a genome-scale metabolic model of Phaeodactylum tricornutum CCAP 1055/1: 298 reactions and 17 genes (part 3 of 3).

195. Galactolipid galactosyltransferase(20:5(5Z,8Z,11Z,14Z,17Z)/16:2(9Z,12Z))
   2 1,2-Diacyl-3-O-galactosyl-sn-glycerol(20:5(5Z,8Z,11Z,14Z,17Z)/16:2(9Z,12Z)) → 1,2-Diacyl-sn-glycerol(20:5(5Z,8Z,11Z,14Z,17Z)/16:2(9Z,12Z)) + Digalactosyl-diacylglycerol(20:5(5Z,8Z,11Z,14Z,17Z)/16:2(9Z,12Z))  (chloroplast)
   Genes: PHATRDRAFT_12884

196. Galactolipid galactosyltransferase(18:1(9Z)/16:3(6Z,9Z,12Z))
   1,2-Diacyl-3-O-galactosyl-sn-glycerol(18:1(9Z)/16:3(6Z,9Z,12Z)) + 1,2-Diacyl-3-O-galactosyl-sn-glycerol(20:5(5Z,8Z,11Z,14Z,17Z)/16:2(9Z,12Z)) → 1,2-Diacyl-sn-glycerol(20:5(5Z,8Z,11Z,14Z,17Z)/16:2(9Z,12Z)) + Digalactosyl-diacylglycerol(18:1(9Z)/16:3(6Z,9Z,12Z))  (chloroplast)
   Genes: PHATRDRAFT_12884

197. Galactolipid acylhydrolase (MGDG)(20:5(5Z,8Z,11Z,14Z,17Z)/16:2(9Z,12Z))
   2 H2O + 1,2-Diacyl-3-O-galactosyl-sn-glycerol(20:5(5Z,8Z,11Z,14Z,17Z)/16:2(9Z,12Z)) → Galactosylglycerol + 2 H+ + (9Z,12Z)-hexadecadienoate + Timnodonic acid C20:5, n-3  (chloroplast)
   Genes: PHATRDRAFT_46193

198. Galactolipid galactosyltransferase(20:5(5Z,8Z,11Z,14Z,17Z)/16:3(6Z,9Z,12Z))
   1,2-Diacyl-3-O-galactosyl-sn-glycerol(20:5(5Z,8Z,11Z,14Z,17Z)/16:2(9Z,12Z)) + 1,2-Diacyl-3-O-galactosyl-sn-glycerol(20:5(5Z,8Z,11Z,14Z,17Z)/16:3(6Z,9Z,12Z)) → 1,2-Diacyl-sn-glycerol(20:5(5Z,8Z,11Z,14Z,17Z)/16:2(9Z,12Z)) + Digalactosyl-diacylglycerol(20:5(5Z,8Z,11Z,14Z,17Z)/16:3(6Z,9Z,12Z))  (chloroplast)
   Genes: PHATRDRAFT_12884

199. Galactolipid galactosyltransferase(20:5(5Z,8Z,11Z,14Z,17Z)/16:1(9Z))
   1,2-Diacyl-3-O-galactosyl-sn-glycerol(18:1(9Z)/16:2(9Z,12Z)) + 1,2-Diacyl-3-O-galactosyl-sn-glycerol(20:5(5Z,8Z,11Z,14Z,17Z)/16:1(9Z)) → 1,2-Diacyl-sn-glycerol(18:1(9Z)/16:2(9Z,12Z)) + Digalactosyl-diacylglycerol(20:5(5Z,8Z,11Z,14Z,17Z)/16:1(9Z))  (chloroplast)
   Genes: PHATRDRAFT_12884

200. Galactolipid galactosyltransferase(18:1(9Z)/16:2(9Z,12Z))
   1,2-Diacyl-3-O-galactosyl-sn-glycerol(16:1(9Z)/16:0) + 1,2-Diacyl-3-O-galactosyl-sn-glycerol(18:1(9Z)/16:2(9Z,12Z)) → 1,2-Diacyl-sn-glycerol(16:1(9Z)/16:0) + Digalactosyl-diacylglycerol(18:1(9Z)/16:2(9Z,12Z))  (chloroplast)
   Genes: PHATRDRAFT_12884

201. Galactolipid galactosyltransferase(18:1(9Z)/16:2(9Z,12Z))
   1,2-Diacyl-3-beta-D-galactosyl-sn-glycerol (n-C16 1) + 1,2-Diacyl-3-O-galactosyl-sn-glycerol(18:1(9Z)/16:2(9Z,12Z)) → 1,2-Diacyl-sn-glycerol (dihexadec-9-enoyl, n-C16:1) + Digalactosyl-diacylglycerol(18:1(9Z)/16:2(9Z,12Z))  (chloroplast)
   Genes: PHATRDRAFT_12884

202. Galactolipid galactosyltransferase(18:1(9Z)/16:3(6Z,9Z,12Z))
   1,2-Diacyl-3-O-galactosyl-sn-glycerol(18:1(9Z)/16:2(9Z,12Z)) + 1,2-Diacyl-3-O-galactosyl-sn-glycerol(18:1(9Z)/16:3(6Z,9Z,12Z)) → 1,2-Diacyl-sn-glycerol(18:1(9Z)/16:2(9Z,12Z)) + Digalactosyl-diacylglycerol(18:1(9Z)/16:3(6Z,9Z,12Z))  (chloroplast)
   Genes: PHATRDRAFT_12884

203. Galactolipid acylhydrolase (MGDG)(18:1(9Z)/16:2(9Z,12Z))
   2 H2O + 1,2-Diacyl-3-O-galactosyl-sn-glycerol(18:1(9Z)/16:2(9Z,12Z)) → Galactosylglycerol + 2 H+ + (9Z,12Z)-hexadecadienoate + Octadecenoate (n-C18:1)  (chloroplast)
   Genes: PHATRDRAFT_46193

204. Galactolipid acylhydrolase (MGDG)(20:5(5Z,8Z,11Z,14Z,17Z)/16:3(6Z,9Z,12Z))
   2 H2O + 1,2-Diacyl-3-O-galactosyl-sn-glycerol(20:5(5Z,8Z,11Z,14Z,17Z)/16:3(6Z,9Z,12Z)) → Galactosylglycerol + 2 H+ + (6Z,9Z,12Z)-hexadecatrienoate (C16:3) + Timnodonic acid C20:5, n-3  (chloroplast)
   Genes: PHATRDRAFT_46193

205. Galactolipid galactosyltransferase(16:1(9Z)/16:0)
   1,2-Diacyl-3-O-galactosyl-sn-glycerol(16:1(9Z)/16:0) + 1,2-Diacyl-3-O-galactosyl-sn-glycerol(20:5(5Z,8Z,11Z,14Z,17Z)/16:1(9Z)) → 1,2-Diacyl-sn-glycerol(20:5(5Z,8Z,11Z,14Z,17Z)/16:1(9Z)) + Digalactosyl-diacylglycerol(16:1(9Z)/16:0)  (chloroplast)
   Genes: PHATRDRAFT_12884

206. Galactolipid galactosyltransferase(18:1(9Z)/16:1(9Z))
   Monogalactosyldiacylglycerol (1-(9Z)-octadecenoyl,2-(9Z)-hexadecenoyl, 18:1(9Z)/16:1(9Z)) + 1,2-Diacyl-3-O-galactosyl-sn-glycerol(20:5(5Z,8Z,11Z,14Z,17Z)/16:1(9Z)) → 1,2-Diacyl-sn-glycerol(20:5(5Z,8Z,11Z,14Z,17Z)/16:1(9Z)) + Digalactosyldiacylglycerol (1-(9Z)-octadecenoyl,2-(9Z)-hexadecenoyl, 18:1(9Z)/16:1(9Z))  (chloroplast)
   Genes: PHATRDRAFT_12884

207. Galactolipid galactosyltransferase(16:1(9Z)/16:1(9Z))
   1,2-Diacyl-3-beta-D-galactosyl-sn-glycerol (n-C16 1) + 1,2-Diacyl-3-O-galactosyl-sn-glycerol(20:5(5Z,8Z,11Z,14Z,17Z)/16:1(9Z)) → 1,2-Diacyl-sn-glycerol(20:5(5Z,8Z,11Z,14Z,17Z)/16:1(9Z)) + Digalactosyl-diacylglycerol(n-C16 1)  (chloroplast)
   Genes: PHATRDRAFT_12884

208. Galactolipid galactosyltransferase(20:5(5Z,8Z,11Z,14Z,17Z)/16:1(9Z))
   1,2-Diacyl-3-O-galactosyl-sn-glycerol(16:1(9Z)/16:0) + 1,2-Diacyl-3-O-galactosyl-sn-glycerol(20:5(5Z,8Z,11Z,14Z,17Z)/16:1(9Z)) → 1,2-Diacyl-sn-glycerol(16:1(9Z)/16:0) + Digalactosyl-diacylglycerol(20:5(5Z,8Z,11Z,14Z,17Z)/16:1(9Z))  (chloroplast)
   Genes: PHATRDRAFT_12884

209. Galactolipid galactosyltransferase(20:5(5Z,8Z,11Z,14Z,17Z)/16:1(9Z))
   1,2-Diacyl-3-beta-D-galactosyl-sn-glycerol (n-C16 1) + 1,2-Diacyl-3-O-galactosyl-sn-glycerol(20:5(5Z,8Z,11Z,14Z,17Z)/16:1(9Z)) → 1,2-Diacyl-sn-glycerol (dihexadec-9-enoyl, n-C16:1) + Digalactosyl-diacylglycerol(20:5(5Z,8Z,11Z,14Z,17Z)/16:1(9Z))  (chloroplast)
   Genes: PHATRDRAFT_12884

210. Galactolipid galactosyltransferase(20:5(5Z,8Z,11Z,14Z,17Z)/16:1(9Z))
   Monogalactosyldiacylglycerol (1-(9Z)-octadecenoyl,2-(9Z)-hexadecenoyl, 18:1(9Z)/16:1(9Z)) + 1,2-Diacyl-3-O-galactosyl-sn-glycerol(20:5(5Z,8Z,11Z,14Z,17Z)/16:1(9Z)) → 1,2-Diacyl-sn-glycerol (1-(9Z)-octadecenoyl,2-(9Z)-hexadecenoyl, 18:1(9Z)/16:1(9Z)) + Digalactosyl-diacylglycerol(20:5(5Z,8Z,11Z,14Z,17Z)/16:1(9Z))  (chloroplast)
   Genes: PHATRDRAFT_12884

211. Galactolipid galactosyltransferase(20:5(5Z,8Z,11Z,14Z,17Z)/16:1(9Z))
   1,2-Diacyl-3-O-galactosyl-sn-glycerol(20:5(5Z,8Z,11Z,14Z,17Z)/16:0) + 1,2-Diacyl-3-O-galactosyl-sn-glycerol(20:5(5Z,8Z,11Z,14Z,17Z)/16:1(9Z)) → 1,2-Diacyl-sn-glycerol(20:5(5Z,8Z,11Z,14Z,17Z)/16:0) + Digalactosyl-diacylglycerol(20:5(5Z,8Z,11Z,14Z,17Z)/16:1(9Z))  (chloroplast)
   Genes: PHATRDRAFT_12884

212. Galactolipid galactosyltransferase(20:5(5Z,8Z,11Z,14Z,17Z)/16:1(9Z))
   2 1,2-Diacyl-3-O-galactosyl-sn-glycerol(20:5(5Z,8Z,11Z,14Z,17Z)/16:1(9Z)) → 1,2-Diacyl-sn-glycerol(20:5(5Z,8Z,11Z,14Z,17Z)/16:1(9Z)) + Digalactosyl-diacylglycerol(20:5(5Z,8Z,11Z,14Z,17Z)/16:1(9Z))  (chloroplast)
   Genes: PHATRDRAFT_12884

213. Galactolipid galactosyltransferase(18:1(9Z)/16:3(6Z,9Z,12Z))
   1,2-Diacyl-3-O-galactosyl-sn-glycerol(18:1(9Z)/16:3(6Z,9Z,12Z)) + 1,2-Diacyl-3-O-galactosyl-sn-glycerol(20:5(5Z,8Z,11Z,14Z,17Z)/16:1(9Z)) → 1,2-Diacyl-sn-glycerol(20:5(5Z,8Z,11Z,14Z,17Z)/16:1(9Z)) + Digalactosyl-diacylglycerol(18:1(9Z)/16:3(6Z,9Z,12Z))  (chloroplast)
   Genes: PHATRDRAFT_12884

214. Galactolipid acylhydrolase (MGDG)(20:5(5Z,8Z,11Z,14Z,17Z)/16:1(9Z))
   2 H2O + 1,2-Diacyl-3-O-galactosyl-sn-glycerol(20:5(5Z,8Z,11Z,14Z,17Z)/16:1(9Z)) → Galactosylglycerol + 2 H+ + Hexadecenoate (n-C16:1) + Timnodonic acid C20:5, n-3  (chloroplast)
   Genes: PHATRDRAFT_46193

215. Galactolipid acylhydrolase (MGDG)(20:5(5Z,8Z,11Z,14Z,17Z)/16:0)
   2 H2O + 1,2-Diacyl-3-O-galactosyl-sn-glycerol(20:5(5Z,8Z,11Z,14Z,17Z)/16:0) → Galactosylglycerol + 2 H+ + Hexadecanoate (n-C16:0) + Timnodonic acid C20:5, n-3  (chloroplast)
   Genes: PHATRDRAFT_46193

216. Galactolipid galactosyltransferase(18:1(9Z)/16:3(6Z,9Z,12Z))
   2 1,2-Diacyl-3-O-galactosyl-sn-glycerol(18:1(9Z)/16:3(6Z,9Z,12Z)) → 1,2-Diacyl-sn-glycerol(18:1(9Z)/16:3(6Z,9Z,12Z)) + Digalactosyl-diacylglycerol(18:1(9Z)/16:3(6Z,9Z,12Z))  (chloroplast)
   Genes: PHATRDRAFT_12884

217. Galactolipid acylhydrolase (MGDG)(18:1(9Z)/16:3(6Z,9Z,12Z))
   2 H2O + 1,2-Diacyl-3-O-galactosyl-sn-glycerol(18:1(9Z)/16:3(6Z,9Z,12Z)) → Galactosylglycerol + 2 H+ + (6Z,9Z,12Z)-hexadecatrienoate (C16:3) + Octadecenoate (n-C18:1)  (chloroplast)
   Genes: PHATRDRAFT_46193

218. Galactolipid galactosyltransferase(16:1(9Z)/16:0)
   1,2-Diacyl-3-O-galactosyl-sn-glycerol(16:1(9Z)/16:0) + Monogalactosyldiacylglycerol (1-(9Z)-octadecenoyl,2-(9Z)-hexadecenoyl, 18:1(9Z)/16:1(9Z)) → 1,2-Diacyl-sn-glycerol (1-(9Z)-octadecenoyl,2-(9Z)-hexadecenoyl, 18:1(9Z)/16:1(9Z)) + Digalactosyl-diacylglycerol(16:1(9Z)/16:0)  (chloroplast)
   Genes: PHATRDRAFT_12884

219. Galactolipid galactosyltransferase(18:1(9Z)/16:1(9Z))
   1,2-Diacyl-3-O-galactosyl-sn-glycerol(16:1(9Z)/16:0) + Monogalactosyldiacylglycerol (1-(9Z)-octadecenoyl,2-(9Z)-hexadecenoyl, 18:1(9Z)/16:1(9Z)) → 1,2-Diacyl-sn-glycerol(16:1(9Z)/16:0) + Digalactosyldiacylglycerol (1-(9Z)-octadecenoyl,2-(9Z)-hexadecenoyl, 18:1(9Z)/16:1(9Z))  (chloroplast)
   Genes: PHATRDRAFT_12884

220. Galactolipid galactosyltransferase(18:1(9Z)/16:1(9Z))
   1,2-Diacyl-3-beta-D-galactosyl-sn-glycerol (n-C16 1) + Monogalactosyldiacylglycerol (1-(9Z)-octadecenoyl,2-(9Z)-hexadecenoyl, 18:1(9Z)/16:1(9Z)) → 1,2-Diacyl-sn-glycerol (dihexadec-9-enoyl, n-C16:1) + Digalactosyldiacylglycerol (1-(9Z)-octadecenoyl,2-(9Z)-hexadecenoyl, 18:1(9Z)/16:1(9Z))  (chloroplast)
   Genes: PHATRDRAFT_12884

221. Galactolipid galactosyltransferase(18:1(9Z)/16:1(9Z))
   2 Monogalactosyldiacylglycerol (1-(9Z)-octadecenoyl,2-(9Z)-hexadecenoyl, 18:1(9Z)/16:1(9Z)) → 1,2-Diacyl-sn-glycerol (1-(9Z)-octadecenoyl,2-(9Z)-hexadecenoyl, 18:1(9Z)/16:1(9Z)) + Digalactosyldiacylglycerol (1-(9Z)-octadecenoyl,2-(9Z)-hexadecenoyl, 18:1(9Z)/16:1(9Z))  (chloroplast)
   Genes: PHATRDRAFT_12884

222. Galactolipid galactosyltransferase(16:1(9Z)/16:1(9Z))
   1,2-Diacyl-3-beta-D-galactosyl-sn-glycerol (n-C16 1) + Monogalactosyldiacylglycerol (1-(9Z)-octadecenoyl,2-(9Z)-hexadecenoyl, 18:1(9Z)/16:1(9Z)) → 1,2-Diacyl-sn-glycerol (1-(9Z)-octadecenoyl,2-(9Z)-hexadecenoyl, 18:1(9Z)/16:1(9Z)) + Digalactosyl-diacylglycerol(n-C16 1)  (chloroplast)
   Genes: PHATRDRAFT_12884

223. Galactolipid acylhydrolase (MGDG)(18:1(9Z)/16:1(9Z))
   2 H2O + Monogalactosyldiacylglycerol (1-(9Z)-octadecenoyl,2-(9Z)-hexadecenoyl, 18:1(9Z)/16:1(9Z)) → Galactosylglycerol + 2 H+ + Hexadecenoate (n-C16:1) + Octadecenoate (n-C18:1)  (chloroplast)
   Genes: PHATRDRAFT_46193

224. Galactolipid galactosyltransferase(16:1(9Z)/16:1(9Z))
   1,2-Diacyl-3-O-galactosyl-sn-glycerol(16:1(9Z)/16:0) + 1,2-Diacyl-3-beta-D-galactosyl-sn-glycerol (n-C16 1) → 1,2-Diacyl-sn-glycerol(16:1(9Z)/16:0) + Digalactosyl-diacylglycerol(n-C16 1)  (chloroplast)
   Genes: PHATRDRAFT_12884

225. Galactolipid galactosyltransferase(16:1(9Z)/16:1(9Z))
   2 1,2-Diacyl-3-beta-D-galactosyl-sn-glycerol (n-C16 1) → 1,2-Diacyl-sn-glycerol (dihexadec-9-enoyl, n-C16:1) + Digalactosyl-diacylglycerol(n-C16 1)  (chloroplast)
   Genes: PHATRDRAFT_12884

226. Galactolipid acylhydrolase (MGDG)(16:1(9Z)/16:1(9Z))
   2 H2O + 1,2-Diacyl-3-beta-D-galactosyl-sn-glycerol (n-C16 1) → Galactosylglycerol + 2 H+ + 2 Hexadecenoate (n-C16:1)  (chloroplast)
   Genes: PHATRDRAFT_46193

227. Galactolipid acylhydrolase (MGDG)(16:1(9Z)/16:0)
   2 H2O + 1,2-Diacyl-3-O-galactosyl-sn-glycerol(16:1(9Z)/16:0) → Galactosylglycerol + 2 H+ + Hexadecanoate (n-C16:0) + Hexadecenoate (n-C16:1)  (chloroplast)
   Genes: PHATRDRAFT_46193

228. CDP-diacylglycerol synthase (16:1(9Z)/16:0) chloroplast
   CTP + H+ + 1-9-Hexadecenoyl-2-Hexadecanoyl-sn-glycerol-3-phosphate → CDP-1,2-diacyl-sn-glycerol(16:1(9Z)/16:0) + Diphosphate  (chloroplast)
   Genes: CDS1 [PHATRDRAFT_54756]

229. 1-9-Hexadecenoyl-sn-glycerol-3-phosphate O-acyltransferase (16:1(9Z)) (ACP Substrate)
   1-hexadec-9-enoyl-sn-glycerol 3-phosphate + Cis-hexadec-9-enoyl-[acyl-carrier protein] (n-C16:1) → Acyl carrier protein + 1,2-dihexadec-9-enoyl-sn-glycerol 3-phosphate  (chloroplast)
   Genes: PHATRDRAFT_11916

230. Phosphatidate phosphatase(16:1(9Z)/16:1(9Z)) chloroplast
   H2O + 1,2-dihexadec-9-enoyl-sn-glycerol 3-phosphate → 1,2-Diacyl-sn-glycerol (dihexadec-9-enoyl, n-C16:1) + Phosphate  (chloroplast)
   Genes: PHATRDRAFT_32083

231. 1-9-hexadecenoyl-sn-glycerol-3-phosphate O-acyltransferase (18:1(9Z)) (ACP Substrate)
   1-hexadec-9-enoyl-sn-glycerol 3-phosphate + Cis-octadec-11-enoyl-[acyl-carrier protein] (n-C18:1) → Acyl carrier protein + 1-9-hexadecenoyl-2-9-octadecenoyl-sn-glycerol-3-phosphate  (chloroplast)
   Genes: PHATRDRAFT_11916

232. Glycerol-3-phosphate: acyl-ACP acyltransferase (18:1(9Z))
   Glycerol 3-phosphate + Cis-octadec-11-enoyl-[acyl-carrier protein] (n-C18:1) → 1-octadec-9-enoyl-sn-glycerol 3-phosphate + Acyl carrier protein  (chloroplast)
   Genes: PHATRDRAFT_3262

233. 1-octadec-9-enoyl-sn-glycerol 3-phosphateO-acyltransferase (n-C16:0) (ACP substrate)
   1-octadec-9-enoyl-sn-glycerol 3-phosphate + Palmitoyl-ACP (n-C16:0ACP) → Acyl carrier protein + 1-(9Z)-octadecenoyl,2-hexadecanoyl-sn-glycerol 3-phosphate  (chloroplast)
   Genes: PHATRDRAFT_11916
   MetaNetX MNXR95570

234. Phosphatidate phosphatase (18:1(9Z)/16:0)
   H2O + 1-(9Z)-octadecenoyl,2-hexadecanoyl-sn-glycerol 3-phosphate → 1,2-Diacyl-sn-glycerol (1-(9Z)-octadecenoyl,2-hexadecanoyl, 18:1(9Z)/16:0) + Phosphate  (chloroplast)
   Genes: PHATRDRAFT_32083
   MetaNetX MNXR102359

235. CDP-diacylglycerol synthase (18:1(9Z)/16:0) chloroplast
   CTP + H+ + 1-(9Z)-octadecenoyl,2-hexadecanoyl-sn-glycerol 3-phosphate → CDP-1-(11Z)-octadecenoyl,2-hexadecanoyl-sn-glycerol + Diphosphate  (chloroplast)
   Genes: CDS1 [PHATRDRAFT_54756]

236. 1-octadec-9-enoyl-sn-glycerol 3-phosphateO-acyltransferase ((9Z)-C16:1) (ACP substrate)
   1-octadec-9-enoyl-sn-glycerol 3-phosphate + Cis-hexadec-9-enoyl-[acyl-carrier protein] (n-C16:1) → Acyl carrier protein + 1-(9Z)-octadecenoyl,2-(9Z)-hexadecenoyl-sn-glycerol 3-phosphate  (chloroplast)
   Genes: PHATRDRAFT_11916
   MetaNetX MNXR95571

237. Phosphatidate phosphatase (18:1(9Z)/16:1(9Z))
   H2O + 1-(9Z)-octadecenoyl,2-(9Z)-hexadecenoyl-sn-glycerol 3-phosphate → 1,2-Diacyl-sn-glycerol (1-(9Z)-octadecenoyl,2-(9Z)-hexadecenoyl, 18:1(9Z)/16:1(9Z)) + Phosphate  (chloroplast)
   Genes: PHATRDRAFT_32083
   MetaNetX MNXR102360

238. 1-5,8,11,14,17-Eicosapentaenoyl-sn-glycerol-3-phosphate O-acyltransferase (16:0) (ACP Substrate)
   1-(5Z,8Z,11Z,14Z,17Z)-Eicosapentaenoyl-sn-glycerol-3-phosphate + Palmitoyl-ACP (n-C16:0ACP) → Acyl carrier protein + 1-5,8,11,14,17-eicosapentaenoyl-2-hexadecanoyl-sn-glycerol-3-phosphate  (chloroplast)
   Genes: PHATRDRAFT_11916

239. Phosphatidate phosphatase(20:5(5Z,8Z,11Z,14Z,17Z)/16:0) chloroplast
   H2O + 1-5,8,11,14,17-eicosapentaenoyl-2-hexadecanoyl-sn-glycerol-3-phosphate → 1,2-Diacyl-sn-glycerol(20:5(5Z,8Z,11Z,14Z,17Z)/16:0) + Phosphate  (chloroplast)
   Genes: PHATRDRAFT_32083

240. CDP-diacylglycerol synthase (20:5(5Z,8Z,11Z,14Z,17Z)/16:0) chloroplast
   CTP + H+ + 1-5,8,11,14,17-eicosapentaenoyl-2-hexadecanoyl-sn-glycerol-3-phosphate → CDP-1,2-diacyl-sn-glycerol(20:5(5Z,8Z,11Z,14Z,17Z)/16:0) + Diphosphate  (chloroplast)
   Genes: CDS1 [PHATRDRAFT_54756]

241. 1-5,8,11,14,17-Eicosapentaenoyl-sn-glycerol-3-phosphate O-acyltransferase (16:1(9Z)) (ACP Substrate)
   1-(5Z,8Z,11Z,14Z,17Z)-Eicosapentaenoyl-sn-glycerol-3-phosphate + Cis-hexadec-9-enoyl-[acyl-carrier protein] (n-C16:1) → Acyl carrier protein + 1-5,8,11,14,17-eicosapentaenoyl-2-9-hexadecenoyl-sn-glycerol-3-phosphate  (chloroplast)
   Genes: PHATRDRAFT_11916

242. Phosphatidate phosphatase(20:5(5Z,8Z,11Z,14Z,17Z)/16:1(9Z)) chloroplast
   H2O + 1-5,8,11,14,17-eicosapentaenoyl-2-9-hexadecenoyl-sn-glycerol-3-phosphate → 1,2-Diacyl-sn-glycerol(20:5(5Z,8Z,11Z,14Z,17Z)/16:1(9Z)) + Phosphate  (chloroplast)
   Genes: PHATRDRAFT_32083

243. Glycerol-3-digalactose galactohydrolase
   3-(6-O-alpha-D-galactosyl-beta-D-Galactosyl)-sn-glycerol + H2O → D-Galactose + Galactosylglycerol  (cytosol)
   Genes: PHATRDRAFT_50372

244. Galactosylglycerol galactohydrolase, EC 3.2.1.22
   Galactosylglycerol + H2O → D-Galactose + Glycerol  (cytosol)
   Genes: PHATRDRAFT_45673 [Phatr3_EG02313]
   KEGG R01104; MetaNetX MNXR100115

245. Glycerol-3-phosphate acyltransferase (C18:0), EC 2.3.1.15
   Glycerol 3-phosphate + Octadecanoyl-ACP (n-C18:0ACP) → 1-octadecanoyl-sn-glycerol 3-phosphate + Acyl carrier protein  (chloroplast)
   Genes: PHATRDRAFT_3262
   MetaNetX MNXR99860

246. 1-octadecanoyl-sn-glycerol-3-phosphate O-acyltransferase (16:1(9Z)) (ACP Substrate)
   1-octadecanoyl-sn-glycerol 3-phosphate + Cis-hexadec-9-enoyl-[acyl-carrier protein] (n-C16:1) → Acyl carrier protein + 1-octadecanoyl-2-9-hexadecenoyl-sn-glycerol-3-phosphate  (chloroplast)
   Genes: PHATRDRAFT_11916

247. Monogalactosyldiacylglycerol synthase(18:0/16:1(9Z))
   1,2-Diacyl-sn-glycerol(18:0/16:1(9Z)) + UDPgalactose → H+ + 1,2-Diacyl-3-O-galactosyl-sn-glycerol(18:0/16:1(9Z)) + UDP  (chloroplast)
   Genes: PHATRDRAFT_14125 or PHATRDRAFT_54168 or PHATRDRAFT_9619

248. Galactolipid acylhydrolase (MGDG)(18:0/16:1(9Z))
   2 H2O + 1,2-Diacyl-3-O-galactosyl-sn-glycerol(18:0/16:1(9Z)) → Galactosylglycerol + 2 H+ + Hexadecenoate (n-C16:1) + Octadecanoate (n-C18:0)  (chloroplast)
   Genes: PHATRDRAFT_46193

249. Delta-12 desaturase (18:0/16:2(9Z,12Z))(MGDG sn-2)
   2 Reduced ferredoxin + 2 H+ + 1,2-Diacyl-3-O-galactosyl-sn-glycerol(18:0/16:1(9Z)) + O2 → 2 Oxidized ferredoxin + 2 H2O + 1,2-Diacyl-3-O-galactosyl-sn-glycerol(18:0/16:2(9Z,12Z))  (chloroplast)
   Genes: PTD12 [PHATRDRAFT_48423]

250. Delta-6 desaturase (18:0/16:3(6Z,9Z,12Z))(MGDG sn-2)
   2 Reduced ferredoxin + 2 H+ + 1,2-Diacyl-3-O-galactosyl-sn-glycerol(18:0/16:2(9Z,12Z)) + O2 → 2 Oxidized ferredoxin + 2 H2O + 1,2-Diacyl-3-O-galactosyl-sn-glycerol(18:0/16:3(6Z,9Z,12Z))  (chloroplast)
   Genes: PHATRDRAFT_44622

251. Galactolipid acylhydrolase (MGDG)(18:0/16:3(6Z,9Z,12Z))
   2 H2O + 1,2-Diacyl-3-O-galactosyl-sn-glycerol(18:0/16:3(6Z,9Z,12Z)) → Galactosylglycerol + 2 H+ + (6Z,9Z,12Z)-hexadecatrienoate (C16:3) + Octadecanoate (n-C18:0)  (chloroplast)
   Genes: PHATRDRAFT_46193

252. Monogalactosyldiacylglycerol synthase(16:1(9Z)/18:1(9Z))
   1,2-Diacyl-sn-glycerol(16:1(9Z)/18:1(9Z)) + UDPgalactose → H+ + 1,2-Diacyl-3-O-galactosyl-sn-glycerol(16:1(9Z)/18:1(9Z)) + UDP  (chloroplast)
   Genes: PHATRDRAFT_14125 or PHATRDRAFT_54168 or PHATRDRAFT_9619

253. Galactolipid acylhydrolase (MGDG)(16:1(9Z)/18:1(9Z))
   2 H2O + 1,2-Diacyl-3-O-galactosyl-sn-glycerol(16:1(9Z)/18:1(9Z)) → Galactosylglycerol + 2 H+ + Hexadecenoate (n-C16:1) + Octadecenoate (n-C18:1)  (chloroplast)
   Genes: PHATRDRAFT_46193

254. UDP-galactose-dependent DGDG synthase(16:0/16:0)
   1,2-Diacyl-3-beta-D-galactosyl-sn-glycerol (n-C16) + UDPgalactose → Digalactosyl-diacylglycerol(n-C16) + H+ + UDP  (cytosol)
   Genes: PHATRDRAFT_2215

255. Digalactosyl-diacylglycerol galactohydrolase (16:0/16:0)
   Digalactosyl-diacylglycerol(n-C16) + H2O → D-Galactose + 1,2-Diacyl-3-beta-D-galactosyl-sn-glycerol (n-C16)  (cytosol)
   Genes: PHATRDRAFT_50372

256. Galactolipid galactosyltransferase(20:5(5Z,8Z,11Z,14Z,17Z)/20:5(5Z,8Z,11Z,14Z,17Z))
   1,2-Diacyl-3-beta-D-galactosyl-sn-glycerol (n-C16) + 1,2-Diacyl-3-O-galactosyl-sn-glycerol(20:5(5Z,8Z,11Z,14Z,17Z)/20:5(5Z,8Z,11Z,14Z,17Z)) → 1,2-Diacyl-sn-glycerol (dihexadecanoyl, n-C16:0) + Digalactosyl-diacylglycerol(20:5(5Z,8Z,11Z,14Z,17Z)/20:5(5Z,8Z,11Z,14Z,17Z))  (cytosol)
   Genes: PHATRDRAFT_43116

257. UDPgalactose 1,2-diacylglycerol 3-beta-D-galactosyltransferase (n-C16 0)
   1,2-Diacyl-sn-glycerol (dihexadecanoyl, n-C16:0) + UDPgalactose → H+ + 1,2-Diacyl-3-beta-D-galactosyl-sn-glycerol (n-C16) + UDP  (cytosol)
   Genes: PHATRDRAFT_9619
   MetaNetX MNXR101514

258. Galactolipid galactosyltransferase(20:5(5Z,8Z,11Z,14Z,17Z)/16:1(9Z))
   1,2-Diacyl-3-beta-D-galactosyl-sn-glycerol (n-C16) + 1,2-Diacyl-3-O-galactosyl-sn-glycerol(20:5(5Z,8Z,11Z,14Z,17Z)/16:1(9Z)) → 1,2-Diacyl-sn-glycerol (dihexadecanoyl, n-C16:0) + Digalactosyl-diacylglycerol(20:5(5Z,8Z,11Z,14Z,17Z)/16:1(9Z))  (cytosol)
   Genes: PHATRDRAFT_43116

259. Digalactosyl-diacylglycerol galactohydrolase (20:5(5Z,8Z,11Z,14Z,17Z)/16:1(9Z))
   Digalactosyl-diacylglycerol(20:5(5Z,8Z,11Z,14Z,17Z)/16:1(9Z)) + H2O → D-Galactose + 1,2-Diacyl-3-O-galactosyl-sn-glycerol(20:5(5Z,8Z,11Z,14Z,17Z)/16:1(9Z))  (cytosol)
   Genes: PHATRDRAFT_50372

260. Galactolipid galactosyltransferase(20:5(5Z,8Z,11Z,14Z,17Z)/20:5(5Z,8Z,11Z,14Z,17Z))
   1,2-Diacyl-3-O-galactosyl-sn-glycerol(20:5(5Z,8Z,11Z,14Z,17Z)/16:1(9Z)) + 1,2-Diacyl-3-O-galactosyl-sn-glycerol(20:5(5Z,8Z,11Z,14Z,17Z)/20:5(5Z,8Z,11Z,14Z,17Z)) → 1,2-Diacyl-sn-glycerol(20:5(5Z,8Z,11Z,14Z,17Z)/16:1(9Z)) + Digalactosyl-diacylglycerol(20:5(5Z,8Z,11Z,14Z,17Z)/20:5(5Z,8Z,11Z,14Z,17Z))  (cytosol)
   Genes: PHATRDRAFT_43116

261. Monogalactosyldiacylglycerol synthase(20:5(5Z,8Z,11Z,14Z,17Z)/16:1(9Z))
   1,2-Diacyl-sn-glycerol(20:5(5Z,8Z,11Z,14Z,17Z)/16:1(9Z)) + UDPgalactose → H+ + 1,2-Diacyl-3-O-galactosyl-sn-glycerol(20:5(5Z,8Z,11Z,14Z,17Z)/16:1(9Z)) + UDP  (cytosol)
   Genes: PHATRDRAFT_9619

262. Galactolipid galactosyltransferase(20:5(5Z,8Z,11Z,14Z,17Z)/16:1(9Z))
   1,2-Diacyl-3-O-galactosyl-sn-glycerol(20:5(5Z,8Z,11Z,14Z,17Z)/16:1(9Z)) + 1,2-Diacyl-3-O-galactosyl-sn-glycerol(20:5(5Z,8Z,11Z,14Z,17Z)/20:5(5Z,8Z,11Z,14Z,17Z)) → 1,2-Diacyl-sn-glycerol(20:5(5Z,8Z,11Z,14Z,17Z)/20:5(5Z,8Z,11Z,14Z,17Z)) + Digalactosyl-diacylglycerol(20:5(5Z,8Z,11Z,14Z,17Z)/16:1(9Z))  (cytosol)
   Genes: PHATRDRAFT_43116

263. Monogalactosyldiacylglycerol synthase(20:5(5Z,8Z,11Z,14Z,17Z)/20:5(5Z,8Z,11Z,14Z,17Z))
   1,2-Diacyl-sn-glycerol(20:5(5Z,8Z,11Z,14Z,17Z)/20:5(5Z,8Z,11Z,14Z,17Z)) + UDPgalactose → H+ + 1,2-Diacyl-3-O-galactosyl-sn-glycerol(20:5(5Z,8Z,11Z,14Z,17Z)/20:5(5Z,8Z,11Z,14Z,17Z)) + UDP  (cytosol)
   Genes: PHATRDRAFT_9619

264. Galactolipid galactosyltransferase(20:5(5Z,8Z,11Z,14Z,17Z)/20:5(5Z,8Z,11Z,14Z,17Z))
   2 1,2-Diacyl-3-O-galactosyl-sn-glycerol(20:5(5Z,8Z,11Z,14Z,17Z)/20:5(5Z,8Z,11Z,14Z,17Z)) → 1,2-Diacyl-sn-glycerol(20:5(5Z,8Z,11Z,14Z,17Z)/20:5(5Z,8Z,11Z,14Z,17Z)) + Digalactosyl-diacylglycerol(20:5(5Z,8Z,11Z,14Z,17Z)/20:5(5Z,8Z,11Z,14Z,17Z))  (cytosol)
   Genes: PHATRDRAFT_43116

265. Digalactosyl-diacylglycerol galactohydrolase (20:5(5Z,8Z,11Z,14Z,17Z)/20:5(5Z,8Z,11Z,14Z,17Z))
   Digalactosyl-diacylglycerol(20:5(5Z,8Z,11Z,14Z,17Z)/20:5(5Z,8Z,11Z,14Z,17Z)) + H2O → D-Galactose + 1,2-Diacyl-3-O-galactosyl-sn-glycerol(20:5(5Z,8Z,11Z,14Z,17Z)/20:5(5Z,8Z,11Z,14Z,17Z))  (cytosol)
   Genes: PHATRDRAFT_50372

266. Galactolipid galactosyltransferase(20:5(5Z,8Z,11Z,14Z,17Z)/20:5(5Z,8Z,11Z,14Z,17Z))
   1,2-Diacyl-3-O-galactosyl-sn-glycerol(14:0/16:0) + 1,2-Diacyl-3-O-galactosyl-sn-glycerol(20:5(5Z,8Z,11Z,14Z,17Z)/20:5(5Z,8Z,11Z,14Z,17Z)) → 1,2-Diacyl-sn-glycerol(14:0/16:0) + Digalactosyl-diacylglycerol(20:5(5Z,8Z,11Z,14Z,17Z)/20:5(5Z,8Z,11Z,14Z,17Z))  (cytosol)
   Genes: PHATRDRAFT_43116

267. Monogalactosyldiacylglycerol synthase(14:0/16:0)
   1,2-Diacyl-sn-glycerol(14:0/16:0) + UDPgalactose → H+ + 1,2-Diacyl-3-O-galactosyl-sn-glycerol(14:0/16:0) + UDP  (cytosol)
   Genes: PHATRDRAFT_9619

268. Galactolipid galactosyltransferase(20:5(5Z,8Z,11Z,14Z,17Z)/16:1(9Z))
   1,2-Diacyl-3-O-galactosyl-sn-glycerol(14:0/16:0) + 1,2-Diacyl-3-O-galactosyl-sn-glycerol(20:5(5Z,8Z,11Z,14Z,17Z)/16:1(9Z)) → 1,2-Diacyl-sn-glycerol(14:0/16:0) + Digalactosyl-diacylglycerol(20:5(5Z,8Z,11Z,14Z,17Z)/16:1(9Z))  (cytosol)
   Genes: PHATRDRAFT_43116

269. Galactolipid galactosyltransferase(14:0/16:0)
   1,2-Diacyl-3-O-galactosyl-sn-glycerol(14:0/16:0) + 1,2-Diacyl-3-O-galactosyl-sn-glycerol(20:5(5Z,8Z,11Z,14Z,17Z)/20:5(5Z,8Z,11Z,14Z,17Z)) → 1,2-Diacyl-sn-glycerol(20:5(5Z,8Z,11Z,14Z,17Z)/20:5(5Z,8Z,11Z,14Z,17Z)) + Digalactosyl-diacylglycerol(14:0/16:0)  (cytosol)
   Genes: PHATRDRAFT_43116

270. Digalactosyl-diacylglycerol galactohydrolase (14:0/16:0)
   Digalactosyl-diacylglycerol(14:0/16:0) + H2O → D-Galactose + 1,2-Diacyl-3-O-galactosyl-sn-glycerol(14:0/16:0)  (cytosol)
   Genes: PHATRDRAFT_50372

271. UDP-galactose-dependent DGDG synthase(14:0/16:0)
   1,2-Diacyl-3-O-galactosyl-sn-glycerol(14:0/16:0) + UDPgalactose → Digalactosyl-diacylglycerol(14:0/16:0) + H+ + UDP  (cytosol)
   Genes: PHATRDRAFT_2215

272. Galactolipid galactosyltransferase(14:0/16:0)
   1,2-Diacyl-3-O-galactosyl-sn-glycerol(14:0/16:0) + 1,2-Diacyl-3-O-galactosyl-sn-glycerol(20:5(5Z,8Z,11Z,14Z,17Z)/16:1(9Z)) → 1,2-Diacyl-sn-glycerol(20:5(5Z,8Z,11Z,14Z,17Z)/16:1(9Z)) + Digalactosyl-diacylglycerol(14:0/16:0)  (cytosol)
   Genes: PHATRDRAFT_43116

273. Galactolipid galactosyltransferase(14:0/16:0)
   2 1,2-Diacyl-3-O-galactosyl-sn-glycerol(14:0/16:0) → 1,2-Diacyl-sn-glycerol(14:0/16:0) + Digalactosyl-diacylglycerol(14:0/16:0)  (cytosol)
   Genes: PHATRDRAFT_43116

274. Galactolipid galactosyltransferase(14:0/16:0)
   1,2-Diacyl-3-O-galactosyl-sn-glycerol(14:0/16:0) + 1,2-Diacyl-3-beta-D-galactosyl-sn-glycerol (n-C16) → 1,2-Diacyl-sn-glycerol (dihexadecanoyl, n-C16:0) + Digalactosyl-diacylglycerol(14:0/16:0)  (cytosol)
   Genes: PHATRDRAFT_43116

275. Galactolipid galactosyltransferase(14:0/16:0)
   1,2-Diacyl-3-O-galactosyl-sn-glycerol(14:0/16:0) + Monogalactosyldiacylglycerol (1-(9Z)-octadecenoyl,2-(9Z)-hexadecenoyl, 18:1(9Z)/16:1(9Z)) → 1,2-Diacyl-sn-glycerol (1-(9Z)-octadecenoyl,2-(9Z)-hexadecenoyl, 18:1(9Z)/16:1(9Z)) + Digalactosyl-diacylglycerol(14:0/16:0)  (cytosol)
   Genes: PHATRDRAFT_43116

276. Monogalactosyldiacylglycerol synthase(18:1(9Z)/16:1(9Z))
   1,2-Diacyl-sn-glycerol (1-(9Z)-octadecenoyl,2-(9Z)-hexadecenoyl, 18:1(9Z)/16:1(9Z)) + UDPgalactose → H+ + Monogalactosyldiacylglycerol (1-(9Z)-octadecenoyl,2-(9Z)-hexadecenoyl, 18:1(9Z)/16:1(9Z)) + UDP  (cytosol)
   Genes: PHATRDRAFT_9619

277. UDP-galactose-dependent DGDG synthase(18:1(9Z)/16:1(9Z))
   Monogalactosyldiacylglycerol (1-(9Z)-octadecenoyl,2-(9Z)-hexadecenoyl, 18:1(9Z)/16:1(9Z)) + UDPgalactose → Digalactosyldiacylglycerol (1-(9Z)-octadecenoyl,2-(9Z)-hexadecenoyl, 18:1(9Z)/16:1(9Z)) + H+ + UDP  (cytosol)
   Genes: PHATRDRAFT_2215

278. Digalactosyl-diacylglycerol galactohydrolase (18:1(9Z)/16:1(9Z))
   Digalactosyldiacylglycerol (1-(9Z)-octadecenoyl,2-(9Z)-hexadecenoyl, 18:1(9Z)/16:1(9Z)) + H2O → D-Galactose + Monogalactosyldiacylglycerol (1-(9Z)-octadecenoyl,2-(9Z)-hexadecenoyl, 18:1(9Z)/16:1(9Z))  (cytosol)
   Genes: PHATRDRAFT_50372

279. Galactolipid galactosyltransferase(20:5(5Z,8Z,11Z,14Z,17Z)/20:5(5Z,8Z,11Z,14Z,17Z))
   Monogalactosyldiacylglycerol (1-(9Z)-octadecenoyl,2-(9Z)-hexadecenoyl, 18:1(9Z)/16:1(9Z)) + 1,2-Diacyl-3-O-galactosyl-sn-glycerol(20:5(5Z,8Z,11Z,14Z,17Z)/20:5(5Z,8Z,11Z,14Z,17Z)) → 1,2-Diacyl-sn-glycerol (1-(9Z)-octadecenoyl,2-(9Z)-hexadecenoyl, 18:1(9Z)/16:1(9Z)) + Digalactosyl-diacylglycerol(20:5(5Z,8Z,11Z,14Z,17Z)/20:5(5Z,8Z,11Z,14Z,17Z))  (cytosol)
   Genes: PHATRDRAFT_43116

280. Galactolipid galactosyltransferase(20:5(5Z,8Z,11Z,14Z,17Z)/16:1(9Z))
   Monogalactosyldiacylglycerol (1-(9Z)-octadecenoyl,2-(9Z)-hexadecenoyl, 18:1(9Z)/16:1(9Z)) + 1,2-Diacyl-3-O-galactosyl-sn-glycerol(20:5(5Z,8Z,11Z,14Z,17Z)/16:1(9Z)) → 1,2-Diacyl-sn-glycerol (1-(9Z)-octadecenoyl,2-(9Z)-hexadecenoyl, 18:1(9Z)/16:1(9Z)) + Digalactosyl-diacylglycerol(20:5(5Z,8Z,11Z,14Z,17Z)/16:1(9Z))  (cytosol)
   Genes: PHATRDRAFT_43116

281. Galactolipid galactosyltransferase(16:0/16:0)
   1,2-Diacyl-3-beta-D-galactosyl-sn-glycerol (n-C16) + Monogalactosyldiacylglycerol (1-(9Z)-octadecenoyl,2-(9Z)-hexadecenoyl, 18:1(9Z)/16:1(9Z)) → 1,2-Diacyl-sn-glycerol (1-(9Z)-octadecenoyl,2-(9Z)-hexadecenoyl, 18:1(9Z)/16:1(9Z)) + Digalactosyl-diacylglycerol(n-C16)  (cytosol)
   Genes: PHATRDRAFT_43116

282. Galactolipid galactosyltransferase(18:1(9Z)/16:1(9Z))
   Monogalactosyldiacylglycerol (1-(9Z)-octadecenoyl,2-(9Z)-hexadecenoyl, 18:1(9Z)/16:1(9Z)) + 1,2-Diacyl-3-O-galactosyl-sn-glycerol(20:5(5Z,8Z,11Z,14Z,17Z)/20:5(5Z,8Z,11Z,14Z,17Z)) → 1,2-Diacyl-sn-glycerol(20:5(5Z,8Z,11Z,14Z,17Z)/20:5(5Z,8Z,11Z,14Z,17Z)) + Digalactosyldiacylglycerol (1-(9Z)-octadecenoyl,2-(9Z)-hexadecenoyl, 18:1(9Z)/16:1(9Z))  (cytosol)
   Genes: PHATRDRAFT_43116

283. Galactolipid galactosyltransferase(18:1(9Z)/16:1(9Z))
   Monogalactosyldiacylglycerol (1-(9Z)-octadecenoyl,2-(9Z)-hexadecenoyl, 18:1(9Z)/16:1(9Z)) + 1,2-Diacyl-3-O-galactosyl-sn-glycerol(20:5(5Z,8Z,11Z,14Z,17Z)/16:1(9Z)) → 1,2-Diacyl-sn-glycerol(20:5(5Z,8Z,11Z,14Z,17Z)/16:1(9Z)) + Digalactosyldiacylglycerol (1-(9Z)-octadecenoyl,2-(9Z)-hexadecenoyl, 18:1(9Z)/16:1(9Z))  (cytosol)
   Genes: PHATRDRAFT_43116

284. Galactolipid galactosyltransferase(18:1(9Z)/16:1(9Z))
   1,2-Diacyl-3-O-galactosyl-sn-glycerol(14:0/16:0) + Monogalactosyldiacylglycerol (1-(9Z)-octadecenoyl,2-(9Z)-hexadecenoyl, 18:1(9Z)/16:1(9Z)) → 1,2-Diacyl-sn-glycerol(14:0/16:0) + Digalactosyldiacylglycerol (1-(9Z)-octadecenoyl,2-(9Z)-hexadecenoyl, 18:1(9Z)/16:1(9Z))  (cytosol)
   Genes: PHATRDRAFT_43116

285. Galactolipid galactosyltransferase(18:1(9Z)/16:1(9Z))
   1,2-Diacyl-3-beta-D-galactosyl-sn-glycerol (n-C16) + Monogalactosyldiacylglycerol (1-(9Z)-octadecenoyl,2-(9Z)-hexadecenoyl, 18:1(9Z)/16:1(9Z)) → 1,2-Diacyl-sn-glycerol (dihexadecanoyl, n-C16:0) + Digalactosyldiacylglycerol (1-(9Z)-octadecenoyl,2-(9Z)-hexadecenoyl, 18:1(9Z)/16:1(9Z))  (cytosol)
   Genes: PHATRDRAFT_43116

286. Galactolipid galactosyltransferase(18:1(9Z)/16:1(9Z))
   2 Monogalactosyldiacylglycerol (1-(9Z)-octadecenoyl,2-(9Z)-hexadecenoyl, 18:1(9Z)/16:1(9Z)) → 1,2-Diacyl-sn-glycerol (1-(9Z)-octadecenoyl,2-(9Z)-hexadecenoyl, 18:1(9Z)/16:1(9Z)) + Digalactosyldiacylglycerol (1-(9Z)-octadecenoyl,2-(9Z)-hexadecenoyl, 18:1(9Z)/16:1(9Z))  (cytosol)
   Genes: PHATRDRAFT_43116

287. Monogalactosyl-diacylglycerol galactohydrolase (18:1(9Z)/16:1(9Z))
   H2O + Monogalactosyldiacylglycerol (1-(9Z)-octadecenoyl,2-(9Z)-hexadecenoyl, 18:1(9Z)/16:1(9Z)) → 1,2-Diacyl-sn-glycerol (1-(9Z)-octadecenoyl,2-(9Z)-hexadecenoyl, 18:1(9Z)/16:1(9Z)) + D-Galactose  (cytosol)
   Genes: PHATRDRAFT_45673 [Phatr3_EG02313]

288. Galactolipid galactosyltransferase(16:0/16:0)
   1,2-Diacyl-3-O-galactosyl-sn-glycerol(14:0/16:0) + 1,2-Diacyl-3-beta-D-galactosyl-sn-glycerol (n-C16) → 1,2-Diacyl-sn-glycerol(14:0/16:0) + Digalactosyl-diacylglycerol(n-C16)  (cytosol)
   Genes: PHATRDRAFT_43116

289. Monogalactosyl-diacylglycerol galactohydrolase (14:0/16:0)
   H2O + 1,2-Diacyl-3-O-galactosyl-sn-glycerol(14:0/16:0) → 1,2-Diacyl-sn-glycerol(14:0/16:0) + D-Galactose  (cytosol)
   Genes: PHATRDRAFT_45673 [Phatr3_EG02313]

290. UDP-galactose-dependent DGDG synthase(20:5(5Z,8Z,11Z,14Z,17Z)/20:5(5Z,8Z,11Z,14Z,17Z))
   1,2-Diacyl-3-O-galactosyl-sn-glycerol(20:5(5Z,8Z,11Z,14Z,17Z)/20:5(5Z,8Z,11Z,14Z,17Z)) + UDPgalactose → Digalactosyl-diacylglycerol(20:5(5Z,8Z,11Z,14Z,17Z)/20:5(5Z,8Z,11Z,14Z,17Z)) + H+ + UDP  (cytosol)
   Genes: PHATRDRAFT_2215

291. Galactolipid galactosyltransferase(16:0/16:0)
   1,2-Diacyl-3-beta-D-galactosyl-sn-glycerol (n-C16) + 1,2-Diacyl-3-O-galactosyl-sn-glycerol(20:5(5Z,8Z,11Z,14Z,17Z)/20:5(5Z,8Z,11Z,14Z,17Z)) → 1,2-Diacyl-sn-glycerol(20:5(5Z,8Z,11Z,14Z,17Z)/20:5(5Z,8Z,11Z,14Z,17Z)) + Digalactosyl-diacylglycerol(n-C16)  (cytosol)
   Genes: PHATRDRAFT_43116

292. Monogalactosyl-diacylglycerol galactohydrolase (20:5(5Z,8Z,11Z,14Z,17Z)/20:5(5Z,8Z,11Z,14Z,17Z))
   H2O + 1,2-Diacyl-3-O-galactosyl-sn-glycerol(20:5(5Z,8Z,11Z,14Z,17Z)/20:5(5Z,8Z,11Z,14Z,17Z)) → 1,2-Diacyl-sn-glycerol(20:5(5Z,8Z,11Z,14Z,17Z)/20:5(5Z,8Z,11Z,14Z,17Z)) + D-Galactose  (cytosol)
   Genes: PHATRDRAFT_45673 [Phatr3_EG02313]

293. Galactolipid galactosyltransferase(20:5(5Z,8Z,11Z,14Z,17Z)/16:1(9Z))
   2 1,2-Diacyl-3-O-galactosyl-sn-glycerol(20:5(5Z,8Z,11Z,14Z,17Z)/16:1(9Z)) → 1,2-Diacyl-sn-glycerol(20:5(5Z,8Z,11Z,14Z,17Z)/16:1(9Z)) + Digalactosyl-diacylglycerol(20:5(5Z,8Z,11Z,14Z,17Z)/16:1(9Z))  (cytosol)
   Genes: PHATRDRAFT_43116

294. UDP-galactose-dependent DGDG synthase(20:5(5Z,8Z,11Z,14Z,17Z)/16:1(9Z))
   1,2-Diacyl-3-O-galactosyl-sn-glycerol(20:5(5Z,8Z,11Z,14Z,17Z)/16:1(9Z)) + UDPgalactose → Digalactosyl-diacylglycerol(20:5(5Z,8Z,11Z,14Z,17Z)/16:1(9Z)) + H+ + UDP  (cytosol)
   Genes: PHATRDRAFT_2215

295. Galactolipid galactosyltransferase(16:0/16:0)
   1,2-Diacyl-3-beta-D-galactosyl-sn-glycerol (n-C16) + 1,2-Diacyl-3-O-galactosyl-sn-glycerol(20:5(5Z,8Z,11Z,14Z,17Z)/16:1(9Z)) → 1,2-Diacyl-sn-glycerol(20:5(5Z,8Z,11Z,14Z,17Z)/16:1(9Z)) + Digalactosyl-diacylglycerol(n-C16)  (cytosol)
   Genes: PHATRDRAFT_43116

296. Monogalactosyl-diacylglycerol galactohydrolase (20:5(5Z,8Z,11Z,14Z,17Z)/16:1(9Z))
   H2O + 1,2-Diacyl-3-O-galactosyl-sn-glycerol(20:5(5Z,8Z,11Z,14Z,17Z)/16:1(9Z)) → 1,2-Diacyl-sn-glycerol(20:5(5Z,8Z,11Z,14Z,17Z)/16:1(9Z)) + D-Galactose  (cytosol)
   Genes: PHATRDRAFT_45673 [Phatr3_EG02313]

297. Galactolipid galactosyltransferase(16:0/16:0)
   2 1,2-Diacyl-3-beta-D-galactosyl-sn-glycerol (n-C16) → 1,2-Diacyl-sn-glycerol (dihexadecanoyl, n-C16:0) + Digalactosyl-diacylglycerol(n-C16)  (cytosol)
   Genes: PHATRDRAFT_43116

298. Monogalactosyl-diacylglycerol galactohydrolase (16:0/16:0)
   H2O + 1,2-Diacyl-3-beta-D-galactosyl-sn-glycerol (n-C16) → 1,2-Diacyl-sn-glycerol (dihexadecanoyl, n-C16:0) + D-Galactose  (cytosol)
   Genes: PHATRDRAFT_45673 [Phatr3_EG02313]

Subsystem: Galactoglycerolipid metabolism